# Phr regulon

Organism: Archaeoglobus profundus DSM 5631
Source: RegPrecise 3
Regulator type: Transcription factor
Regulation mode: repressor
Size: 4 genes in 2 operons
Method: comparative genomics reconstruction; positions are relative to the first gene's start codon

Regulated operons:
Operon phr-vat-hsp20-1
  Site: TTTACTAACCAAAAGTTAGTAAA at -43 (score 6.5)
  phr (Arcpr_0812): Heat shock response regulator Phr, ArsR family
  vat (Arcpr_0811): ATPase, AAA+ family
  hsp20-1 (Arcpr_0810): Small heat shock protein 20
Operon hsp20-2
  Site: TTTACTAACTAAAGGTTAGTAGT at -48 (score 6.2)
  hsp20-2 (Arcpr_1089): Small heat shock protein 20

Biological process: Heat shock response
Regulator family: ArsR
Regulator locus tag: Arcpr_0812
Regulog: Phr - Archaeoglobales
